Sebaleic acid formation and metabolism
Homo sapiens pathway, WikiPathways WP5315
Classified as: classic metabolic pathway; lipid metabolic pathway; fatty acid biosynthetic pathway

Formation of sebaleic acid and its related octadecanoids

Interactions (the order is not curated; it follows the arrows of the diagram):
1. Palmitoyl CoA => Sapienoyl-CoA (catalysed by FADS2; Rhea 37024; PMID 12713571)
2. Palmitoyl CoA => Palmitic Acid
3. Sapienoyl-CoA => 8Z-octadecenoyl-CoA (dashed line)
4. Sapienoyl-CoA => Sapienic acid
5. 8Z-octadecenoyl-CoA => Sebaleoyl CoA (catalysed by FADS1; PMID 35053341)
6. Sebaleoyl CoA => Sebaleic acid
7. Sebaleic acid => 5S-HODE (catalysed by ALOX5; PMID 18287092)
8. 5S-HODE => 5-KODE (catalysed by Unidentified; PMID 18287092)
9. 5S-HODE => 5S-18-DiODE (catalysed by CYP4F3; PMID 18287092)
10. 5-KODE => 5-oxo-18-ODE (catalysed by CYP4F3; PMID 18287092)
11. Sapienic acid => Sapienoyl-CoA (catalysed by ACSL1 et al)
12. Palmitic Acid => Palmitoyl CoA (catalysed by ACSL1 et al; Rhea 30752)

Genes and proteins (5): ACSL1, FADS2, ALOX5, FADS1, CYP4F3

Metabolites: Palmitic Acid, Sebaleic acid, 5-oxo-18-ODE, Sebaleoyl CoA, Palmitoyl CoA, Sapienic acid, 5-KODE, Sapienoyl-CoA, 5S-HODE, 8Z-octadecenoyl-CoA, 5S-18-DiODE

Notes on components:
- FADS1: EC:1.14.19.44
References:
- Küçüksayan E et al. (2022) Sapienic Acid Metabolism Influences Membrane Plasticity and Protein Signaling in Breast Cancer Cell Lines. Cells. PMID 35053341
- Cossette C et al. (2008) Human neutrophils convert the sebum-derived polyunsaturated fatty acid Sebaleic acid to a potent granulocyte chemoattractant. J Biol Chem. PMID 18287092
- Ge L et al. (2003) Identification of the delta-6 desaturase of human sebaceous glands: expression and enzyme activity. J Invest Dermatol. PMID 12713571